Tobacco Dependence
Organism: Homo sapiens
Source: DisGeNet, disease

Members (13):
1. AHR, BDNF, CHRNA3, CHRNA5, CHRNA7, CXCL8, CYP2A6, DRD2, IL6, LCP1, LYSMD3, PLEKHG1, RPTOR